MNXR197893: (2S,3S)-2-hydroxytridecane-1,2,3-tricarboxylate oxaloacetate-lyase (CoA-acylating)

Reaction: dodecanoyl-CoA + oxaloacetate + H2O = (2S,3S)-2-hydroxytridecane-1,2,3-tricarboxylate + H(+) + CoA
Mass and charge balanced.
Compounds:
- dodecanoyl-CoA (MNXM1092909; chebi:57375), C33H54N7O17P3S, charge -4, SMILES CCCCCCCCCCCC(=O)SCCNC(=O)CCNC(=O)[C@H](O)C(C)(C)COP(=O)([O-])OP(=O)([O-])OC[C@H]1O[C@@H](N2C=NC3=C2N=CN=C3N)[C@H](O)[C@@H]1OP(=O)([O-])[O-]
- oxaloacetate (MNXM46; chebi:16452), C4H2O5, charge -2, SMILES O=C([O-])CC(=O)C(=O)[O-]
- H2O (WATER; mnx:WATER), H2O, charge 0, SMILES [H]O[H]
- (2S,3S)-2-hydroxytridecane-1,2,3-tricarboxylate (MNXM1371701; chebi:57430), C16H25O7, charge -3, SMILES CCCCCCCCCC[C@H](C(=O)[O-])[C@@](O)(CC(=O)[O-])C(=O)[O-]
- H(+) (MNXM1; mnx:PROTON), H, charge 1, SMILES [H+]
- CoA (MNXM727276; chebi:57287), C21H32N7O16P3S, charge -4, SMILES CC(C)(COP(=O)([O-])OP(=O)([O-])OC[C@H]1O[C@@H](N2C=NC3=C2N=CN=C3N)[C@H](O)[C@@H]1OP(=O)([O-])[O-])[C@@H](O)C(=O)NCCC(=O)NCCS
EC numbers: 2.3.3.2 (decylcitrate synthase)

The same reaction in each source database:
- KEGG R03735 ((2S,3S)-2-hydroxytridecane-1,2,3-tricarboxylate oxaloacetate-lyase (CoA-acylating)): (2S,3S)-2-Hydroxytridecane-1,2,3-tricarboxylate + CoA <=> Lauroyl-CoA + H2O + Oxaloacetate
- Rhea 16605: dodecanoyl-CoA + oxaloacetate + H2O = (2S,3S)-2-hydroxytridecane-1,2,3-tricarboxylate + CoA + H(+)
- ModelSEED rxn02652 ((2S,3S)-2-Hydroxytridecane-1,2,3-tricarboxylate oxaloacetate-lyase (CoA-acylating); (2S,3S)-2-Hydroxytridecane-1,2,3-tricarboxylate oxaloacetate-lyase; (2S,3S)-2-hydroxytridecane-1,2,3-tricarboxylate oxaloacetate-lyase (CoA-acylating); (CoA-acylating); 2-decylcitrate synthase; R03735; decylcitrate synthase; dodecanoyl-CoA:oxaloacetate C-dodecanoyltransferase (thioester-hydrolysing, 1-carboxyundecyl-forming)): CoA + H+ + (2S,3S)-2-Hydroxytridecane-1,2,3-tricarboxylate = H2O + Oxaloacetate + Lauroyl-CoA
